Curated chemical-gene interactions, Comparative Toxicogenomics Database
Organism: Rattus norvegicus

Effects on cell and tissue processes:
- [[Vitamin E co-treated with Methomyl] affects tricarboxylic acid metabolic process] which results in decreased abundance of the compound, in Urine (PMID 28425351)

Compound: tricarballylic acid (MeSH C028021)
